Paromomycin II
KEGG compound C17712
Also called: Neomycin F

Properties:
- Formula: C23H45N5O14
- Exact mass: 615.2963
- Mol weight: 615.63

Reactions:
- Paromomycin II + 2-Oxoglutarate <=> 6'''-Deamino-6'''-oxoparomomycin II + L-Glutamate (R11285, EC 2.6.1.-)
- Paromomycin II <=> Paromomycin (R11286, EC 5.1.3.-)
- Paromomycin II <=> 5'''-epi-Lividomycin B (R11287)

Pathways:
- Neomycin, kanamycin and gentamicin biosynthesis (map00524)
- Biosynthesis of secondary metabolites (map01110)

Cross-references:
- CAS: 51795-47-2
- PubChem: 96024042
- ChEBI: 81287
- NIKKAJI: J87.130C
